2,4-Dichlorophenoxyacetic Acid
Oryzias latipes, Comparative Toxicogenomics Database, MeSH D015084

Effects on cell and tissue processes:
- [2,4-Dichlorophenoxyacetic Acid affects the susceptibility to Testosterone] which results in increased positive regulation of intracellular estrogen receptor signaling pathway, in Tissues (PMID 28728110)
